Dexrazoxane hydrochloride
KEGG drug D07807
Also called: Savene (TN); Totect (TN); Zinecard (TN)

## Properties
* Formula: C11H16N4O4. HCl
* Exact mass: 304.0938
* Mol weight: 304.73

## Efficacy
* Antidote

## Targets
* TOP2

## Classification
* Anatomical Therapeutic Chemical (ATC) classification > V VARIOUS > V03 ALL OTHER THERAPEUTIC PRODUCTS > V03A ALL OTHER THERAPEUTIC PRODUCTS > V03AF Detoxifying agents for antineoplastic treatment > V03AF02 Dexrazoxane
* USP drug classification > Antineoplastics > Antineoplastic Adjuncts/Mitigators > Dexrazoxane
* Target-based classification of drugs > Enzymes > Isomerases (EC5) > DNA topoisomerase > TOP2
* New drug approvals in Europe [br08329.html] > European public assessment reports (EPAR) authorised medicine

## Comment
* Detoxifying agent for antineoplastic treatment
* ATC code: V03AF02
* Chemical structure group: DG01162
* Product (DG01162): D03730<JP/US> D07807<US>

## Cross-references
* CAS: 149003-01-0
* PubChem: 96024504
* LigandBox: D07807
